MNXR187579: reaction in the MetaNetX namespace

Reaction: 2alpha-hydroxy-ent-isokaurene (MNXM1372179) + Reduced flavin (MNXM728242) + O2 (MNXM735438) = Flavin (MNXM729101) + ent-isokaurene-2beta,3beta-diol (MNXM746153) + H2O (WATER)
Not balanced or not checked.

The same reaction in each source database:
- ModelSEED rxn47680: O2 + Reduced flavin + 2alpha-hydroxy-ent-isokaurene = H2O + H+ + Flavin + ent-isokaurene-2beta,3beta-diol
